Trans-3-enoyl-CoAs (cpd28272) in ModelSEED biochemistry

formula C25H35N7O17P3RS, charge -4; SMILES */C=C/CC(=O)SCCNC(=O)CCNC(=O)[C@H](O)C(C)(C)COP(=O)([O-])OP(=O)([O-])OC[C@H]1O[C@@H](n2cnc3c(N)ncnc32)[C@H](O)[C@@H]1OP(=O)([O-])[O-]

Synonyms: a (3E)-3-enoyl-CoA; a (3E)-alk-3-enoyl-CoA; a trans-3-enoyl-CoA

MetaCyc Trans-3-enoyl-CoAs

Formed in:
- NADPH + TETRADEHYDROACYL-COA <=> NADP + Trans-3-enoyl-CoAs (rxn22968, EC 1.3.1.34)
- NADPH + 2-trans-4-cis-dienoyl-CoAs <=> NADP + H+ + Trans-3-enoyl-CoAs (rxn24470, EC 1.3.1.34)
Consumed in:
- Trans-3-enoyl-CoAs <=> TRANS-D2-ENOYL-COA (rxn24471, EC 5.3.3.8)